Organism: Homo sapiens

Regulation collected from pathway and interaction resources:
AR (Androgen receptor) regulates transcription of [this gene product] [HTRIdb; PMID 20610535]
Transcription factors without a cited paper, each regulates transcription of [this gene product]: E2F1 [PAZAR, RegNetwork, TRED, DoRothEA confidence A]
Binding partners, no direction known: ASCC3 [BioGRID, HINT, IntAct; PMID 30875366, 33139697, 29997253, 33961781]; ASS1 [HPRD, SPIKE; PMID 16169070]; CKAP4 [HPRD, SPIKE; PMID 16169070]; CUTC [HPRD, SPIKE; PMID 16169070]; DEAF1 [HPRD, SPIKE; PMID 16169070]; EEF1D [HPRD, SPIKE; PMID 16169070]; ELAC2 [HPRD, SPIKE; PMID 16169070]; FAF1 [HPRD, SPIKE; PMID 16169070]; FBP1 [HPRD, SPIKE; PMID 16169070]; FUNDC2 [HPRD, SPIKE; PMID 16169070]; GFER [HPRD, SPIKE; PMID 16169070]; GNL3 [HPRD, SPIKE; PMID 16169070]; GTF3C1 [HPRD, SPIKE; PMID 16169070]; IGSF9 [HPRD, SPIKE; PMID 16169070]; IMMT [HPRD, SPIKE; PMID 16169070, 16713569]; KDM1A [HPRD, SPIKE; PMID 16169070]; LPL [HPRD, SPIKE; PMID 16169070]; MED31 [HPRD, SPIKE; PMID 16169070]; MYH9 [HPRD, SPIKE; PMID 16169070]; OLA1 [HPRD, SPIKE; PMID 16169070, 17145710]; PIK3CD [HPRD, SPIKE; PMID 16169070]; PIN4 [HPRD, SPIKE; PMID 16169070]; PJA1 [HPRD, SPIKE; PMID 16169070]; POLA2 [HPRD, SPIKE; PMID 16169070]; POLDIP2 [HPRD, SPIKE; PMID 16169070]; RADIL [HPRD, SPIKE; PMID 16169070]; RNF11 [HPRD, SPIKE; PMID 15231748]; RPA1 [HPRD, SPIKE; PMID 16169070]; RPLP1 [HPRD, SPIKE; PMID 16169070]; SNRPB [HPRD, SPIKE; PMID 16169070]
Binding partners, no direction known: SNW1 [HPRD, SPIKE; PMID 16169070]; TBC1D17 [HPRD, SPIKE; PMID 16169070]; TRIP4 [HINT, HPRD; PMID 12077347, 33961781]; URM1 [HPRD, SPIKE; PMID 16169070, 17145710]

Intercellular roles and location: intracellular

Target: ASCC2
Identifier: Q9H1I8
Protein name: Activating signal cointegrator 1 complex subunit 2